Amino-acid metabolism in Xenopus tropicalis (Western clawed frog) (Silurana tropicalis)

Class: Amino-acid metabolism

Member: N-fatty-acyl-amino acid synthase/hydrolase PM20D1, gene pm20d1, UniProt Q08BT9, EC 3.5.1.114, 3.5.1.14
  an N-acyl-L-amino acid + H2O <=> an L-alpha-amino acid + a carboxylate [RHEA:15565]
  an N-acyl-aromatic L-alpha-amino acid + H2O <=> an aromatic L-alpha-amino acid + a carboxylate [RHEA:54184]
  N-(5Z,8Z,11Z,14Z)-eicosatetraenoyl-glycine + H2O <=> (5Z,8Z,11Z,14Z)-eicosatetraenoate + glycine [RHEA:64108]
  N-hexadecanoyl-L-phenylalanine + H2O => hexadecanoate + L-phenylalanine [RHEA:64124]
  N-octadecanoyl-L-phenylalanine + H2O => octadecanoate + L-phenylalanine [RHEA:64128]
  N-(4Z,7Z,10Z,13Z,16Z,19Z-docosahexaenoyl)-L-phenylalanine + H2O => (4Z,7Z,10Z,13Z,16Z,19Z)-docosahexaenoate + L-phenylalanine [RHEA:64132]
  N-(9Z-octadecenoyl)-L-asparagine + H2O => L-asparagine + (9Z)-octadecenoate [RHEA:64136]
  N-(9Z-octadecenoyl)glycine + H2O => (9Z)-octadecenoate + glycine [RHEA:51316]
  N-(9Z-octadecenoyl)-L-lysine + H2O => L-lysine + (9Z)-octadecenoate [RHEA:64192]
  N-(9Z-octadecenoyl)-L-methionine + H2O => (9Z)-octadecenoate + L-methionine [RHEA:64144]
  N-(9Z-octadecenoyl)-L-serine + H2O => L-serine + (9Z)-octadecenoate [RHEA:51352]
  N-(9Z-octadecenoyl)-L-tryptophan + H2O => L-tryptophan + (9Z)-octadecenoate [RHEA:64176]
  N-(9Z-octadecenoyl)-L-tyrosine + H2O => L-tyrosine + (9Z)-octadecenoate [RHEA:64184]
  N-(9Z-octadecenoyl)-L-glutamine + H2O => L-glutamine + (9Z)-octadecenoate [RHEA:51356]
  N-(5Z,8Z,11Z,14Z-eicosatetraenoyl)-L-serine + H2O <=> (5Z,8Z,11Z,14Z)-eicosatetraenoate + L-serine [RHEA:64116]
  (5Z,8Z,11Z,14Z)-eicosatetraenoate + L-phenylalanine <=> N-(5Z,8Z,11Z,14Z-eicosatetraenoyl)-L-phenylalanine + H2O [RHEA:51312]
  N-(9Z-octadecenoyl)-L-leucine + H2O <=> L-leucine + (9Z)-octadecenoate [RHEA:51360]
  L-phenylalanine + (9Z)-octadecenoate <=> N-(9Z-octadecenoyl)-L-phenylalanine + H2O [RHEA:51300]
  Regulation: Lipoproteins are powerful coactivators of PM20D1 activity in vitro and NAA biosynthesis in vivo.
  Location: Secreted
  Evidence for the pathway: by similarity
